# 1,4-Dithiane
KEGG compound C01871

Properties:
* Formula: C4H8S2
* Exact mass: 120.0067
* Mol weight: 120.2363

Cross-references:
* CAS: 505-29-3
* PubChem: 4985
* ChEBI: 540
* NIKKAJI: J6.222G
